# NtcA regulon

Organism: Cyanothece sp. ATCC 51142
Source: RegPrecise 3
Regulator type: Transcription factor
Regulation mode: activator
Size: 23 genes in 21 operons
Method: comparative genomics reconstruction; positions are relative to the first gene's start codon

Regulated operons:
- apcF. Site: TGTGATAAGAAATACA at -177 (score 3.8). Genes: apcF (cce_1944): phycobilisome core component.
- amt1. Site: TGTtAaggtTGTaACA at -152 (score 3.5). Genes: amt1 (cce_3261): ammonium transporter.
- SYNPCC7002_A0076. Sites: TGTAAACTATGATATA at -137 (score 4); TGTAGTCTTTGTTACA at -93 (score 4.8). Genes: SYNPCC7002_A0076 (cce_0537): hypothetical protein.
- SYNPCC7002_A0077. Site: TGTTACAATAGCTACA at -172 (score 4.7). Genes: SYNPCC7002_A0077 (cce_4355): hypothetical protein.
- SYNPCC7002_A2395. Sites: TGTAACATATGATAAC at -148 (score 4); TGTAATATTGATTACA at -87 (score 4.6). Genes: SYNPCC7002_A2395 (cce_2729): hypothetical protein.
- SYNPCC7002_A1954. Sites: TGTAGTCATAGTTACA at -210 (score 4.7); TTTATTTTCTGTTACA at -46 (score 4). Genes: SYNPCC7002_A1954 (cce_3327): putative two-component sensor histidine kinase.
- cce_3797. Site: TGTAGCTTAATATACA at -70 (score 4.9). Genes: cce_3797: conserved hypothetical protein.
- gifA. Site: TGTAGCAAATGTTACA at -95 (score 5.2). Genes: gifA (cce_0259): glutamine synthetase inactivating factor IF.
- glnA. Sites: AGTATCCAATTATACA at -89 (score 4.5); TGTATATATTGAAACC at -30 (score 4). Genes: glnA (cce_4432): glutamine synthetase, type I.
- hupS-hupL. Sites: TGTAAAATTTAATACA at -204 (score 4.8); GGTAATAATTAATAGA at -159 (score 3.8). Genes: hupS (cce_1063): NiFe uptake hydrogenase, small subunit; hupL (cce_1064): NiFe uptake hydrogenase, large subunit.
- ndh. Site: TGTAACTGTAGTTACT at -47 (score 4.7). Genes: ndh (cce_0624): NADH dehydrogenase, type II.
- nirA-nrtP. Site: TGTTACATTAGCTACA at -76 (score 4.7). Genes: nirA (cce_1223): Nitrite reductase, ferredoxin dependent; nrtP (cce_1222): Nitrate/nitrite transporter.
- nrrA. Site: CGTAGCCGATGTTACA at -76 (score 4.3). Genes: nrrA (cce_1808): Transcriptional regulator, OmpR family.
- ntcB. Site: AGTATCAATTTCTACG at -73 (score 4.2). Genes: ntcB (cce_0198): Nitrogen assimilation transcriptional activator, LysR family.
- SYNPCC7002_A2101. Site: TGTAGCTTAATATACA at -70 (score 4.9). Genes: SYNPCC7002_A2101 (cce_3797): Conserved hypothetical protein.
- psbA3. Site: GGTAATCATTGATACA at -58 (score 4.4). Genes: psbA3 (cce_0267): Photosystem II D1 protein.
- rpoD. Site: AGTAATCAAGGCTACA at -232 (score 4.3). Genes: rpoD (cce_0875): RNA polymerase sigma 70 factor.
- gifB. Site: TGTAACAATAGATACA at -144 (score 5.2). Genes: gifB (cce_2638): Glutamine synthetase inactivating factor IF17.
- trxQ. Site: AATAGCTATAATTACT at -332 (score 3.7). Genes: trxQ (cce_2390): Thioredoxin.
- nifJ. Site: TGCAACAAAAATTACC at -52 (score 3.8). Genes: nifJ (cce_0953): Pyruvate-flavodoxin oxidoreductase (EC 1.2.7.-).
- psbZ. Site: TGTAACTGTATTAACA at -20 (score 4.2). Genes: psbZ (cce_3633): Photosystem II reaction center protein Z.

Biological process: Nitrogen assimilation
Effector: 2-oxoglutarate
Regulator family: CRP
Regulator locus tag: cce_0461
Regulog: NtcA - Cyanobacteria
